NREP (Homo sapiens): relations recorded in Comparative Toxicogenomics Database
Pathway Commons computed the links between genes from records about chemicals. Many just mean that two genes share a chemical or a treatment in the cited papers.

NREP has its expression controlled by PPARG [PMID 16197558]; TGFB1 [PMID 30165855].
NREP has its state changed by ABCB1 [PMID 25728017, 28903495]; ALAD [PMID 16341691, 19515364, 20510440, 28903495, 30025905, 30081045]; ALDH2 [PMID 28212632, 28903495]; BACH1 [PMID 28903495, 36096218]; GCLM [PMID 25728017, 28903495]; GSTT1 [PMID 25728017, 28903495]; HECTD4 [PMID 28212632, 28903495]; MT2A [PMID 22005883, 28903495]; MYL2 [PMID 28212632, 28903495]; SLC11A2 [PMID 25483413, 28903495]; SLC4A7 [PMID 17687451, 28903495]; STIM1 [PMID 24953315, 28903495]; TRPC1 [PMID 24953315, 28903495]; VDR [PMID 19515364, 20692022, 23433214, 28903495].
NREP is affected by (-)-demecolcine [PMID 23649840]; (-)-epigallocatechin 3-gallate [PMID 22079256]; (R)-pantothenic acid [PMID 19397697]; 1-chloro-2,4-dinitrobenzene [PMID 17374397]; 17beta-estradiol [PMID 14699072, 19484750, 30165855, 31614463]; 4-(ethoxymethylene)-2-phenyloxazol-5-one [PMID 17374397]; Arsenic [PMID 32525701]; Arsenic Trioxide [PMID 15725085]; BKM120 [PMID 36139627]; Dasatinib [PMID 20579391]; Didecyldimethylammonium [PMID 32763356]; Licochalcone B [PMID 33647349]; N(alpha)-methyl-L-tryptophan [PMID 31054353]; Rosiglitazone [PMID 25596134]; S-(1,2-dichlorovinyl)-L-cysteine [PMID 35811015]; Vincristine [PMID 23649840]; acrylamide [PMID 28959563, 32763439, 36328537]; adefovir pivoxil [PMID 25596134]; all-trans-retinoic acid [PMID 23724009]; aristolochic acid A [PMID 33212167]; benzo[a]pyrene [PMID 20064835, 20713471, 22228805, 27901495]; bisphenol A [PMID 25181051, 29275510, 30903817, 31601247]; butanal [PMID 26079696]; cadmium atom [PMID 35301059]; cadmium dichloride [PMID 25596134].
NREP is affected by celastrol [PMID 17010675]; chloroacetaldehyde [PMID 25596134]; chromium(6+) [PMID 30690063]; cidofovir anhydrous [PMID 25596134]; ciglitazone [PMID 16197558]; clodronic acid [PMID 25596134]; cobalt dichloride [PMID 19320972, 19376846, 22941251, 24386269]; copper(II) sulfate [PMID 19549813]; crocidolite asbestos [PMID 20831825, 25351596]; cyclosporin A [PMID 20106945, 25596134, 27989131]; dexamethasone [PMID 25047013]; diallyl disulfide [PMID 36758788]; dioxygen [PMID 25596134]; doxorubicin [PMID 28608983, 29803840]; entinostat [PMID 27188386]; ethyl methanesulfonate [PMID 23649840]; fenofibrate [PMID 25596134]; folic acid [PMID 17320366]; formaldehyde [PMID 23649840]; fulvestrant [PMID 31601247]; gedunin [PMID 17010675]; genistein [PMID 22228119]; hydralazine [PMID 17183730]; ifosfamide [PMID 25596134]; lead(0) [PMID 28903495].
NREP is affected by methyl methanesulfonate [PMID 23649840]; methylmercury chloride [PMID 28001369]; nickel atom [PMID 24768652, 25583101]; nickel sulfate [PMID 16780908, 17374397, 22714537]; paracetamol [PMID 17202762, 21420995, 22230336, 30723492, 32479839, 33387578]; potassium chromate [PMID 22079256, 22714537]; quercetin [PMID 21632981]; raloxifene hydrochloride [PMID 14699072]; silicon dioxide [PMID 22300531, 23221170, 25351596, 25895662]; sotorasib [PMID 36139627]; sulforaphane [PMID 26833863, 31838189]; sunitinib [PMID 31533062]; temozolomide [PMID 31758290]; thapsigargin [PMID 22378314]; theophylline [PMID 18951874]; trametinib [PMID 36139627]; tunicamycin [PMID 22378314]; urethane [PMID 28818685]; valproic acid [PMID 17183730, 23179753, 27188386, 28001369]; zoledronic acid [PMID 20977926, 25596134].